penicillin breakdown in Escherichia coli DH1
Subsystem of iECDH1ME8569_1439, a genome-scale metabolic model of Escherichia coli DH1. It holds 2 reactions and 4 genes.
The model file names no subsystems; reactions are grouped by the subsystem or pathway that their identifiers have in BiGG, VMH, KEGG or MetaCyc, so a group may be only a fragment of its pathway.

1. Penicillin transport via outer membrane porin (PENGt1)
   Penicillin G [extracellular space] <-> Penicillin G [periplasm]
   Genes: EcDH1_3366 or EcDH1_2714 or EcDH1_2269 or EcDH1_1443

2. 6 aminopenicillanic acid transport via outer membrane porin (6APAt1)
   6 Aminopenicillanic acid [extracellular space] <-> 6 Aminopenicillanic acid [periplasm]
   Genes: EcDH1_3366 or EcDH1_2714 or EcDH1_2269 or EcDH1_1443